Aromatase induction leading to estrogen receptor alpha activation via increased estradiol
Adverse outcome pathway 561, AOP-Wiki

Events in order:
1. Molecular initiating event: Aromatase, induction [molecular level]
2. Key event: Increased, circulating estrogen levels [organ level]
3. Key event: Plasma estradiol, increased [cellular level]
4. Key event: Estradiol availability, increased [tissue level]
5. Adverse outcome: Activation, estrogen receptor alpha [molecular level]

Causal links:
- Aromatase, induction leads to Increased, circulating estrogen levels (adjacent)
- Increased, circulating estrogen levels leads to Plasma estradiol, increased (adjacent)
- Plasma estradiol, increased leads to Estradiol availability, increased (adjacent)
- Estradiol availability, increased leads to Activation, estrogen receptor alpha (adjacent)
- Increased, circulating estrogen levels leads to Estradiol availability, increased (non-adjacent)

Prototypical stressors: Vinclozolin (CAS 50471-44-8); atrazine (CAS 1912-24-9); Isobutylmethylxanthine (CAS 28822-58-4); Aldrin (CAS 309-00-2); Technical chlordane (CAS 12789-03-6); Cypermethrin (CAS 52315-07-8); Methyl parathion (CAS 298-00-0); Endosulfan (CAS 115-29-7); Methoxychlor (CAS 72-43-5); Oxadiazon (CAS 19666-30-9); Metolachlor (CAS 51218-45-2); Tributyltin (CAS 688-73-3); Benomyl (CAS 17804-35-2); p,p'-DDE (CAS 72-55-9)

Taxa (evidence): Vertebrates
Life stages: Adults
Sex: Female

Known modulating factors:
Modulating Factor (MF) | Influence or Outcome | KER(s) involved
| |